# TRPV5 (transient receptor potential cation channel subfamily V member 5)

Organism: Homo sapiens
Source: PhosphoSitePlus regulatory sites

Modified sites with a known effect (4):
- S144 phosphorylation: LTRRASVsARATGTA | domain Ank_2 | function: activity, inhibited | note: S144 phosphorylation is necessary for plasmin inhibition of channel Ca++ currents. | PMID 23024298
- S299 phosphorylation: FLELVVSsDKREARQ | function: activity, induced; intracellular localization | PMID 17006539
- S654 phosphorylation: YVEVFKNsDKEDDQE | function: activity, induced; intracellular localization | PMID 17006539
- T708 phosphorylation: WEILRQNtLGHLNLG | function: activity, induced; molecular association, regulation | protein binding: Calmodulin (disrupted) | note: channel activation, Ca2+ uptake | PMID 21576356; 24828496

Protein type: Channel, cation; Membrane protein, integral; Membrane protein, multi-pass; Motility/polarity/chemotaxis
UniProt: Q9NQA5
